EPS I polysaccharide export inner membrane protein EpsE
KEGG ortholog K16712
Symbol: epsE

Pathways:
* Two-component system (map02020)

Functional classification:
* KEGG Orthology (KO) > Brite Hierarchies > Protein families: signaling and cellular processes > Transporters
* Transporters > Other transporters > Electrochemical potential-driven transporters

Cross-references:
* COG: COG2244
* TC: 2.A.66.2.11

References:
* Huang J and Schell M. Molecular characterization of the eps gene cluster of Pseudomonas solanacearum and its transcriptional regulation at a single promoter. Mol Microbiol 16:977-89 (1995) PMID:7476194
